Data on one enzyme class from the literature (BRENDA) (part 1 of 4)
Reaction: 3,3',5-triiodo-L-thyronine + Iodide + acceptor + H+ = L-thyroxine + reduced acceptor
Natural substrates and products in Homo sapiens: 3,3',5'-triiodothyronine + AH2 -> 3,3'-diiodothyronine + iodide + A + H+ [Yu 2000, Garcia-Macias 1994, Santini 1992a]; 3,3',5'-triiodo-L-thyronine + AH2 -> 3,3'-diiodo-L-thyronine + iodide + A + H+ (isozyme type I) [Koehrle 2002]; L-thyroxine + AH2 -> 3,3',5-triiodo-L-thyronine + iodide + A + H+ (product: from microsomal enzyme complex, 3,3',5-triiodo-L-thyronine is thyromimetically active) [Koehrle 2002]; L-thyroxine + AH2 -> 3,5,3'-triiodo-L-thyronine + iodide + A + H+ (isozymes type II and I, production of 3,3',5-triiodo-L-thyronine; product: hormonally inactive) [Koehrle 2002]; L-thyroxine + AH2 -> 3,5,3'-triiodo-L-thyronine + iodide + A + H+ [Celi 2008, Zavacki 2009, Meyer 2008, Kornasiewicz 2010]; L-thyroxine + AH2 <=> 3,5,3'-triiodo-L-thyronine + iodide + A + H+ (activation and deactivation of thyroid hormone) [Piekielko-Witkowska 2009]; thyronines and thyronamines are two groups of endogenous iodine-containing signaling molecules that are substrates of three deiodinase isozymes, which catalyze the sequential reductive removal of iodine from the respective precursor molecule. Development of a analytical method applying liquid chromatography/tandem mass spectrometry, overview [Piehl 2008]; L-thyroxine + reduced acceptor -> 3,3',5-triiodo-L-thyronine + iodide + acceptor + H+ [Poplawski 2017a, Poplawski 2017b]
Substrates and products in Homo sapiens: 3,3',5'-triiodo-L-thyronine + AH2 -> 3,3'-diiodo-L-thyronine + iodide + A + H+ (isozyme type I, degradation of 3,3',5'-triiodo-L-thyronine; product: hormonally inactive) [Koehrle 2002]; L-thyroxine + AH2 -> 3,3',5-triiodo-L-thyronine + iodide + A + H+ (isozyme type II; product: hormonally active) [Koehrle 2002]; selenium-level of cells influences the enzyme activity [Koehrle 2002]; L-thyroxine + AH2 -> 3,3',5-triiodothyronine + iodide + A + H+ [Steinsapir 2000, Buettner 2000, Curcio 2001]; 3,3',5-triiodothyronine + AH2 -> diiodothyronine + iodide + A + H+ (rT3 ORD activity) [Kuiper 2002]; L-thyroxine + AH2 -> 3,3',5-triiodothyronine + iodide + A + H+ (reaction with dithiothreitol) [Kuiper 2002]; reverse triiodothyronine + AH2 <=> diiodothyronine + iodide + A + H+ [Kuiper 2002]; L-thyroxine + AH2 -> 3,5,3'-triiodo-L-thyronine + iodide + A + H+ (addition of I125 labelled T4 to measure the production of T3) [Kanou 2007]; L-thyroxine + AH2 -> 3,5,3'-triiodo-L-thyronine + iodide + A + H+ [Goto 2010, Goemann 2010, Ito 2011]; the catalytic cycle of ID-1 involves a ping-pong bisubstrate reaction in which the selenol form of the enzyme (ESeH) reacts with L-thyroxine to form a selenenyl iodide intermediate (ESeI) with release of the deiodinated compound 3,5,3'-triiodo-L-thyronine, and a subsequent reaction between the selenenyl iodide intermediate and possibly a thiol cofactor regenerates the selenol form [Goto 2010]; 3,3',5'-triiodo-L-thyronine + AH2 -> 3,3'-diiodo-L-thyronine + iodide + A + H+ (the reaction is catalyzed by the type 1 and 2 deiodinases) [Manna 2010]; L-thyroxine + AH2 -> 3,5,3'-triiodo-L-thyronine + iodide + A + H+ (the reaction is catalyzed by the type 1 and 2 deiodinases) [Manna 2010]; L-3,5',3'-triiodothyronine + AH2 -> L-3,3'-diiodothyronine + iodide + A + H+ (5'-deionination by isozyme Dio1) [Piehl 2008]; L-3,5'-diiodothyronine + AH2 -> L-3-iodothyronine + iodide + A + H+ [Piehl 2008]; L-3,5,3',5'-tetraiodothyronine + AH2 -> L-3,5,3'-triiodothyronine + iodide + A + H+ (i.e. thyroxine) [Piehl 2008]; L-3,5,3',5'-tetraiodothyronine + AH2 -> L-3,5,3'-triiodothyronine + iodide + A + H+ (i.e. thyroxine; product: triiodothyrosine, a small 3,3'-T2 peak also occurs) [Piehl 2008]; isozyme Dio1 exhibits both phenolic and tyrosyl ring deiodination activity while isozyme Dio2 catalyzes only deiodinations of the phenolic ring, isozyme Dio3 catalyzes only deiodinations of the tyrosyl ring. T3, 3,3'-T2, and 3,5-T2 are also not deiodinated by Dio1 from HepG2 lysates [Piehl 2008]
Substrates and products in Homo sapiens: L-thyroxine + reduced acceptor -> 3,3',5-triiodo-L-thyronine + iodide + acceptor + H+ [Aoki 2015, Poplawski 2017a, Poplawski 2017b]
Cofactors in Homo sapiens: dithioerythritol [Koehrle 2002, Goto 2010, Manna 2010, Ito 2011]; dithiothreitol [Kornasiewicz 2010]; dithiothreitol (20 mM dithiothreitol is used in assay conditions) [Goemann 2010]; glutathione (20 mM glutathione is used in assay conditions) [Goemann 2010]
Metals and ions in Homo sapiens: Se (enzyme contains selenocysteine in the highly conserved active senter at position 133. Selenium plays a critical role in deiodination) [Buettner 2000]; Se (contains selenocysteine in the active center) [Kuiper 2002]; Se (selenoprotein) [Curcio 2001]; selenium [Piekielko-Witkowska 2009]
Activators (+) in Homo sapiens: expression and function of the deiodinase isozymes are sensitive to thyroid hormone status, various cytokines and growth factors, severe illness, reactive oxygen species, a variety of hormones and signaling compounds, circadian rythm, and pharmacological agents [Koehrle 2002]; Se2+ (severe selenium deficiency leads to a decrease in activity of isozyme type I in liver, kidney, and several other organs, but not in the thyroid gland, the central nervous system, and several other endrocrine organs) [Koehrle 2002]; (Bu)2cAMP (significantly stimulates deiodinating activity in TT cells) [Meyer 2008]; DEX [Meyer 2008]; forskolin (significantly stimulates deiodinating activity in TT cells) [Meyer 2008]; (Bu)2cAMP (type 2 iodothyronine deiodinase is significantly stimulated by (Bu)2cAMP) [Aoki 2015]
Inhibitors (-) in Homo sapiens: aurothioglucose (type I, selenium-containing enzyme, competitive) [Santini 1992a]; 3,3',5'-triiodo-L-thyronine [Koehrle 2002]; aurothioglucose [Koehrle 2002]; iopanoic acid (both isozyme type I and type II) [Koehrle 2002]; expression and function of the 5-deiodinase and 5-deiodinase isozymes are sensitive to thyroid hormone status, various cytokines and growth factors, severe illness, reactive oxygen species, a variety of hormones and signaling compounds, circadian rythm, and pharmacological agents, and therefore might be useful in sensor function of physiology and pathophysiology [Koehrle 2002]; substrate-induced loss of activity of the type 2 deiodinase is due to proteasomal degradation of the enzyme and requires interaction with the catalytic center [Steinsapir 2000]; gold thioglucose [Kuiper 2002]; iodoacetate [Kuiper 2002]; propylthiouracil (wild-type and mutant enzymes A131C and A131S are insensitive to propylthiouracil in presence ogf 20 mM dithiothreitol. When tested in presence of 0.2 mM dithiothreitol the Ic50 value for propylthiouracil is reduced to about 0.1 mM) [Kuiper 2002]; propylthiouracil (D1 inhibitor) [Celi 2008]; propylthiouracil [Kornasiewicz 2010]; the wild type enzyme is insensitive to 6-propyl-2-thiouracil [Goemann 2010]
KM in Homo sapiens: 0.7 mM for 3,3',5'-triiodothyronine (DTT 10 mM) [Santini 1992a]; 0.7 mM for 3,3',5'-triiodothyronine (type I, liver) [Santini 1992a]; review on enzyme isoforms type I and II and 5-deiodinase, type III [Koehrle 2002]; 0.0000014 mM for L-thyroxine (wild-type enzyme) [Buettner 2000]; 0.0021 mM for L-thyroxine (mutant enzyme SeC133C) [Buettner 2000]; 0.00000101 mM for reverse triiodothyronine (mutant enzyme A131S, in presence of 20 mM dithiothreitol) [Kuiper 2002]; 0.0000045 mM for L-thyroxine (mutant enzyme A131C, in presence of 20 mM dithiothreitol) [Kuiper 2002]; 0.0000049 mM for L-thyroxine (wild-type enzyme, in presence of 20 mM dithiothreitol) [Kuiper 2002]; 0.0000054 mM for L-thyroxine (mutant enzyme A131S, in presence of 20 mM dithiothreitol) [Kuiper 2002]; 0.0000089 mM for reverse triiodothyronine (wild-type enzyme, in presence of 20 mM dithiothreitol) [Kuiper 2002]; 0.0000098 mM for reverse triiodothyronine (mutant enzyme A131C, in presence of 20 mM dithiothreitol) [Kuiper 2002]; 0.005 mM for L-thyroxine (mutant enzyme SeC133C, in presence of 20 mM dithiothreitol) [Kuiper 2002]; 0.0066 mM for L-thyroxine (mutant enzyme SeC133C/A131C, in presence of 20 mM dithiothreitol) [Kuiper 2002]; 0.00003 mM for thyroxine [Curcio 2001]; 0.0000023 mM for L-thyroxine (neoplastic tissue, apparent Km) [Meyer 2008]; 0.0000026 mM for L-thyroxine (TT cell, apparent Km) [Meyer 2008]; 0.0000000017 mM for L-thyroxine (mutant P135S type 2 iodothyronine deiodinase, with 20 mM glutathione as cofactor, in Tris-EDTA buffer (pH 7.5), at 37°C) [Goemann 2010]; 0.0000000029 mM for L-thyroxine (wild type type 2 iodothyronine deiodinase, with 20 mM glutathione as cofactor, in Tris-EDTA buffer (pH 7.5), at 37°C) [Goemann 2010]; 0.0000000059 mM for L-thyroxine (wild type type 2 iodothyronine deiodinase, with 20 mM dithiothreitol as cofactor, in Tris-EDTA buffer (pH 7.5), at 37°C) [Goemann 2010]; 0.0000045 mM for L-thyroxine (mutant P135S type 2 iodothyronine deiodinase, with 20 mM dithiothreitol as cofactor, in Tris-EDTA buffer (pH 7.5), at 37°C) [Goemann 2010]; 0.003 mM for L-3,5',3'-triiodothyronine (pH 7.4, 37°C, isozyme Dio2) [Piehl 2008]; 0.57 mM for L-3,5',3'-triiodothyronine (pH 7.4, 37°C, isozyme Dio1) [Piehl 2008]
Specific activity in Homo sapiens: 0.0001 µmol/min/mg (isoenzyme type I) [Santini 1992a]; 0.000001 µmol/min/mg (healthy control) [Kanou 2007]; 0.0000025 µmol/min/mg (patient with mutation in thyroglobulin gene) [Kanou 2007]; 0.0000000058 µmol/min/mg (normal tissues) [Celi 2008]; 0.0000000286 µmol/min/mg (normal tissues) [Celi 2008]; 0.0000000429 µmol/min/mg (McCune-Albright syndrome patients) [Celi 2008]; 0.0000000543 µmol/min/mg (toxic adenoma patient) [Celi 2008]; 0.0000000714 µmol/min/mg (toxic adenoma patient) [Celi 2008]; 0.0000001857 µmol/min/mg (McCune-Albright syndrome patients) [Celi 2008]; 0.00000000041 µmol/min/mg (medullary thyroid carcinoma) [Meyer 2008]; 0.00000000043 µmol/min/mg (normal thyroid tissue) [Meyer 2008]
Function in Homo sapiens: physiological function (convert prohormone T4 to biologicalliy active T3) [Aerts 2009]; physiological function (the blockade of iodothyronine deiodinase D2 activity abolishes Akt phosphorylation, Rac activation, and cell migration induced by thyroxine but not by 3,3',5-triiodo-L-thyronine) [Aoki 2015]; malfunction enzyme loss contributes to renal carcinogenesis [Poplawski 2017a]; physiological function enzyme overexpression inhibits migration of renal cancer cells. Induction of DIO1 expression in KIJ265T cells leads to significantly decreased cellular proliferation and affects the expression of cell cycle genes, inhibiting the expression of genes that stimulate G1-to-S transition (e.g. cyclin E1) while stimulating the expression of cell cycle repressor E2F [Poplawski 2017a]; malfunction enzyme loss enhances proliferation and migration of renal cancer cells [Poplawski 2017b]
Expression in Homo sapiens: up-regulated (5'-deiodinase is increased in McCune-Albright syndrome-associated hyperthyroidism pathogenesis) [Celi 2008]; down-regulated (substrate-dependent down-regulation, WSB-1-mediated ubiquitination inactivates the enzyme and targets it for proteasomal degradation, TEB4 interacts with the enzyme and mediates loss of activity and protein) [Zavacki 2009]; up-regulated (ubiquitinated enzyme can be reactivated and rescued from proteosomal degradation by the von Hippel-Lindau protein-interacting deubiquitinating enzyme-1, TEB4 knockdown increases activity and protein level of iodothyronine deiodinase 2) [Zavacki 2009]; down-regulated (3,5,3'-triiodothyronine decreases mRNA levels in TT cell, addition of thyroxine or 3,3',5'-triiodothyronine decreases the deiodinating activity) [Meyer 2008]; down-regulated (the enzymatic activity of type 1 iodothyronine deiodinase is low in liver hemangioma) [Kornasiewicz 2010]; there is no significant difference between the thyroidal type 2 iodothyronine deiodinase mRNA level in patients with with 3,5,3'-triiodothyronine-predominant Graves' disease and that in patients with common type-Graves' disease [Ito 2011]; up-regulated (thyroidal type 1 iodothyronine deiodinase mRNA level and activity in patients with 3,5,3'-triiodothyronine-predominant Graves' disease is significantly higher than that in patients with common type-Graves' disease) [Ito 2011]; growth hormone significantly increases iodothyronine deiodinase D2 expression at the mRNA level in HTC/C3 cells (up-regulated) [Yamauchi 2018]; up-regulated (an increase in enzyme expression is observed in Liver X receptor alpha-stimulated cells) [Sakane 2017]
Localisation in Homo sapiens: microsome [Koehrle 2002, Kanou 2007, Ito 2011]; endoplasmic reticulum [Zavacki 2009]; membrane [Piehl 2008]
Source tissue in Homo sapiens: liver [Yu 2000, Garcia-Macias 1994, Santini 1992a, Piehl 2008, Kornasiewicz 2014, Sakane 2017]; central nervous system (isozyme type I) [Koehrle 2002]; hepatocyte [Koehrle 2002]; kidney (isozyme type I) [Koehrle 2002]; liver (isozyme type I) [Koehrle 2002]; severe selenium deficiency leads to a decrease in activity of isozyme type I in liver, kidney, and several other organs, but not in the thyroid gland, the central nervous system, and several other endrocrine organs [Koehrle 2002]; thyroid gland [Koehrle 2002, Celi 2008, Ito 2011]; MSTO-211H cell (mesothelioma cell line, high expression of type 2 iodothyronine deiodinase) [Curcio 2001]; thyroid gland (after surgery) [Kanou 2007]; HEK-293 cell [Celi 2008]; parenchyma of thyroid gland (thyroid tissue samples are collected from five patients, three affected by toxic nodule, and from areas of normal thyroid parenchyma from five patients undergoing total thyroidectomy for thyroid cancer) [Celi 2008]; medullary thyroid carcinoma cell [Meyer 2008]; medullary thyroid carcinoma cell line [Meyer 2008]; TT cell [Meyer 2008]; kidney [Piekielko-Witkowska 2009]; renal cell carcinoma cell (ccRCC) [Piekielko-Witkowska 2009]; liver (healthy liver tissue expresses a high level of type 1 iodothyronine deiodinase) [Kornasiewicz 2010]; ECC-1 cell (isozyme Dio3) [Piehl 2008]; Hep-G2 cell (isozyme Dio1) [Piehl 2008]; MSTO-211H cell (isozyme Dio2) [Piehl 2008]; carcinoma cell (hepatocellular carcinoma) [Kornasiewicz 2014]; HUVEC cell (expression of type 2 iodothyronine deiodinase D2, which converts T4 to T3, and TR1 in HUVECs) [Aoki 2015]; Hep-G2 cell [Yamauchi 2018, Sakane 2017]; HTC-C3 cell [Yamauchi 2018]; MCF-7 cell [Yamauchi 2018]; tsA-201 cell [Yamauchi 2018]; KIJ-265T cell [Poplawski 2017a, Poplawski 2017b]; KIJ-308T cell [Poplawski 2017a, Poplawski 2017b]; renal cancer cell [Poplawski 2017a, Poplawski 2017b]
Variants in Homo sapiens: SeC133A (inactive mutant enzyme) [Buettner 2000]; SeC133C (the Km-value for L-thyroxine is 1500fold higher than the wild-type value, the turnover-number is 10fold lower than the wild-type value) [Buettner 2000]; A131C (similar Km-values for L-thyroxine and 3,3',5-triiodothyronine as the wild-type enzyme. Mutation improves the interaction with the reducing cofactor dithiothreitol) [Kuiper 2002]; A131S (similar Km-values for L-thyroxine and 3,3',5-triiodothyronine as the wild-type enzyme. Mutation improves the interaction with the reducing cofactor dithiothreitol) [Kuiper 2002]; SeC133C (mutant enzyme with a 1000fold increase in Km-value for L-thyroxine) [Kuiper 2002]; SeC133C/A131C (mutant enzyme with more than 1000fold increase in Km-value for L-thyroxine) [Kuiper 2002]; P135S (the mutant type 2 iodothyronine deiodinase has many type 1 iodothyronine deiodinase-like properties, a Km (L-thyroxine) in the micromolar range, ping-pong kinetics with dithiothreitol, and sensitivity to 6n-propylthiouracil in vitro. When the P135S mutant is expressed in HEK-293 cells and exposed to 2-200 pM free L-thyroxine, the rate of L-thyroxine to 3,5,3'-triiodo-L-thyronine conversion is identical with type 2 iodothyronine deiodinase and conversion is insensitive to 6n-propylthiouracil. Using glutathione as a cofactor in vitro results in a marked decrease in the Km (L-thyroxine) (as also occurs for type 1 iodothyronine deiodinase), it shows sequential kinetics with L-thyroxine and is sensitive to 6n-propylthiouracil but is resistant when HEK-293 cytosol is used as a cofactor) [Goemann 2010]
Subunits in Homo sapiens: substrate binding unit type I 31 kD [Santini 1992a]; dimer (overexpressed enzyme can homodimerize probably through disulfide bridges, type 1 iodothyronine selenodeiodinase) [Curcio-Morelli 2003]; dimer (overexpressed enzyme can homodimerize probably through disulfide bridges, type 2 iodothyronine selenodeiodinase) [Curcio-Morelli 2003]; dimer (x * 55000, SDS-PAGE, overexpressed enzyme can homodimerize probably through disulfide bridges. Monomeric form is also catalytically active) [Curcio-Morelli 2003]; dimer (x * 62000, SDS-PAGE, overexpressed enzyme can homodimerize probably through disulfide bridges. Monomeric form is also catalytically active) [Curcio-Morelli 2003]; dimer [Zavacki 2009]; x * 28000, SDS-PAGE [Poplawski 2017a]
Molecular weight in Homo sapiens: 55000 Da (x * 55000, SDS-PAGE, overexpressed enzyme can homodimerize probably through disulfide bridges. Monomeric form is also catalytically active) [Curcio-Morelli 2003]; 62000 Da (x * 62000, SDS-PAGE, overexpressed enzyme can homodimerize probably through disulfide bridges. Monomeric form is also catalytically active) [Curcio-Morelli 2003]
pH optimum in Homo sapiens: 8 (assay at) [Koehrle 2002]; 6.9 (activity assay) [Meyer 2008]; 7.4 (assay at) [Piehl 2008]
Temperature optimum in Homo sapiens: 37 °C (assay at) [Koehrle 2002, Piehl 2008]; 37 °C (activity assay) [Meyer 2008]
Cloning in Homo sapiens: isozyme type I, mapping on chromosome 1p32-p33, DNA sequence analysis [Koehrle 2002]; expression in HEK-293 cells [Steinsapir 2000, Curcio-Morelli 2003]; expression in COS cells [Kuiper 2002]; transfection in HEK 293 cells [Aerts 2009]; into a D10 vector [Zavacki 2009]; different splicing variants of DOI1 are cloned into the vector pGEM-T for sequencing, 11 variants are identified [Piekielko-Witkowska 2009]; the P135S mutant enzyme is expressed in HEK-293 cells [Goemann 2010]
Purification in Homo sapiens: Sephadex LH20 gel filtration [Kornasiewicz 2010]
Application in Homo sapiens: medicine (expression and function of the 5-deiodinase and 5-deiodinase isozymes are sensitive to thyroid hormone status, various cytokines and growth factors, severe illness, reactive oxygen species, a variety of hormones and signaling compounds, circadian rythm, and pharmacological agents, and therefore might be useful in sensor function of physiology and pathophysiology) [Koehrle 2002]; medicine (thyroglobulin gene mutations induce defective intracellular transport of thyroglobulin leading to increased thyroidal type 2 iodothyronine deiodinase activity, increased thyroidal type 2 deiodinase activity accounts for a relatively high serum free T3 level with a disproportionately low serum free T4 level) [Kanou 2007]; medicine (expression and alternative splicing of DIO mRNA is disturbed in renal cancer, possibly due to changes in expression of splicing factors SF2/ASF and hnRNPA1) [Piekielko-Witkowska 2009]; medicine (the enzymatic activity of isoform Dio1 is not significantly altered in focal nodular hyperplasia and hepatocellular carcinomas when compared to matched normal liver parenchyma controls) [Kornasiewicz 2014]

Enzyme: EC 1.21.99.4: thyroxine 5'-deiodinase.
Class: Oxidoreductases > Catalysing the reaction X-H + Y-H = X-Y > With unknown physiological acceptors
Synonyms: 5DI , 5DII , 5DIII , D1 5'-deiodinase, D2 5'-deiodinase, deiodinase, diiodothyronine 5'-deiodinase, Dio, DIO1, DIO2, DIOI , DIOII , DIOIII , EC 3.8.1.4, ID-1, ID-2, ID-3, iodothyronine 5'-deiodinase, Iodothyronine 5'-monodeiodinase, iodothyronine 5-deiodinase, iodothyronine inner ring monodeiodinase, iodothyronine outer ring monodeiodinase, L-thyroxine iodohydrolase (reducing), thyroxine 5-deiodinase, Thyroxine deiodinase, type 1 5'-deiodinase, type 1 deiodinase, Type 1 DI , type 1 iodothyronine deiodinase, type 2 5'-deiodinase, type 2 deiodinase, Type 2 DI , type 2 iodothyronine deiodinase, type 3 deiodinase, Type 3 DI , type I iodothyronine 5'-deiodinase, type I iodothyronine deiodinase, type I-like deiodinase, type II iodothyronine deiodinase, type II-like deiodinase, Type-I 5'deiodinase , Type-II 5'deiodinase , Type-III 5'deiodinase , types 1 iodothyronine selenodeiodinase, types 2 iodothyronine selenodeiodinase, XL-15
MetaCyc pathways: thyroid hormone metabolism I (via deiodination); thyroid hormone metabolism II (via conjugation and/or degradation)
Protein in Homo sapiens: studied in [Yu 2000, Garcia-Macias 1994, Santini 1992a, Celi 2008, Zavacki 2009, Meyer 2008, Goto 2010, Manna 2010, Kornasiewicz 2010, Goemann 2010, Ito 2011, Yamauchi 2018, Poplawski 2017a, Sakane 2017, Poplawski 2017b]; type I and type II enzyme isoforms [Koehrle 2002]; DIO2 (Q92813) [Steinsapir 2000, Buettner 2000, Kuiper 2002, Curcio 2001]; DIO1 (P49895), DIO2 (Q92813) (DIO1 (P49895): tye I enzyme DIO1; DIO2 (Q92813): tye II enzyme DIO2) [Curcio-Morelli 2003]; patients with thyroglobulin transport defect [Kanou 2007]; DIO1 (P49895), DIO2 (Q92813) [Aerts 2009]; DIO1 (P49895) [Piekielko-Witkowska 2009, Kornasiewicz 2014]; three deiodinase isozymes Dio1, Dio2, and Dio3 [Piehl 2008]; DIO2 (Q9C0K2) [Aoki 2015]
Names used in Homo sapiens: type 2 deiodinase [Steinsapir 2000, Kanou 2007, Manna 2010]; type 2 iodothyronine deiodinase [Buettner 2000, Curcio 2001, Aerts 2009, Zavacki 2009, Meyer 2008, Goemann 2010, Ito 2011, Yamauchi 2018]; type II iodothyronine deiodinase [Kuiper 2002]; DIO1 [Curcio-Morelli 2003, Piekielko-Witkowska 2009, Ito 2011, Kornasiewicz 2014, Poplawski 2017a, Sakane 2017, Poplawski 2017b]; DIO2 [Curcio-Morelli 2003, Ito 2011]; types 1 iodothyronine selenodeiodinase [Curcio-Morelli 2003]; types 2 iodothyronine selenodeiodinase [Curcio-Morelli 2003]; type 1 iodothyronine deiodinase [Aerts 2009, Piekielko-Witkowska 2009, Kornasiewicz 2010, Ito 2011, Poplawski 2017a, Poplawski 2017b]; D1 5'-deiodinase [Celi 2008]; D2 5'-deiodinase [Celi 2008]; type 1 5'-deiodinase [Celi 2008]; type 2 5'-deiodinase [Celi 2008]; ID-1 [Goto 2010, Manna 2010]; type I iodothyronine deiodinase [Goto 2010, Kornasiewicz 2014]; ID-2 [Manna 2010]; ID-3 [Manna 2010]; type 1 deiodinase [Manna 2010, Sakane 2017]; type 3 deiodinase [Manna 2010]; deiodinase [Piehl 2008]; Dio [Piehl 2008]; iodothyronine deiodinase D2 [Yamauchi 2018]

References:
[Yu 2000] Yu, J.; Koenig, R.J. Regulation of hepatocyte thyroxine 5'-deiodinase by T3 and nuclear receptor coactivators as a model of the sick euthyroid syndrome (2000), J. Biol. Chem., 275, 38296-38301.
[Garcia-Macias 1994] Garcia-Macias, J.F.; Molinero, P.; Guerrero, J.M.; Osuna, C. Expression of type II thyroxine 5'-deiodinase from rat harderian gland in Xenopus laevis oocytes (1994), FEBS Lett., 354, 110-112.
[Santini 1992a] Santini, F.; Chopra, I.J.; Hurd, R.E.; Chua Teco, G.N. A study of the characteristics of hepatic iodothyronine 5'-monodeiodinase in various vertebrate species (1992), Endocrinology, 131, 830-834.
[Koehrle 2002] Koehrle, J. Iodothyronine deiodinases (2002), Methods Enzymol., 347, 125-167.
[Steinsapir 2000] Steinsapir, J.; Bianco, A.C.; Buettner, C.; Harney, J.; Larsen, P.R. Substrate-induced down-regulation of human type 2 deiodinase (hD2) is mediated through proteasomal degradation and requires interaction with the enzyme's active center (2000), Endocrinology, 141, 1127-1135.
[Buettner 2000] Buettner, C.; Harney, J.W.; Larsen, P.R. The role of selenocysteine 133 in catalysis by the human type 2 iodothyronine deiodinase (2000), Endocrinology, 141, 4606-4612.
[Kuiper 2002] Kuiper, G.G.; Klootwijk, W.; Visser, T.J. Substitution of cysteine for a conserved alanine residue in the catalytic center of type II iodothyronine deiodinase alters interaction with reducing cofactor (2002), Endocrinology, 143, 1190-1198.
[Curcio-Morelli 2003] Curcio-Morelli, C.; Gereben, B.; Zavacki, A.M.; Kim, B.W.; Huang, S.; Harney, J.W.; Larsen, P.R.; Bianco, A.C. In vivo dimerization of types 1, 2, and 3 iodothyronine selenodeiodinases (2003), Endocrinology, 144, 937-946.
[Curcio 2001] Curcio, C.; Baqui, M.M.; Salvatore, D.; Rihn, B.H.; Mohr, S.; Harney, J.W.; Larsen, P.R.; Bianco, A.C. The human type 2 iodothyronine deiodinase is a selenoprotein highly expressed in a mesothelioma cell line (2001), J. Biol. Chem., 276, 30183-30187.
[Kanou 2007] Kanou, Y.; Hishinuma, A.; Tsunekawa, K.; Seki, K.; Mizuno, Y.; Fujisawa, H.; Imai, T.; Miura, Y.; Nagasaka, T.; Yamada, C.; Ieiri, T.; Murakami, M.; Murata, Y. Thyroglobulin gene mutations producing defective intracellular transport of thyroglobulin are associated with increased thyroidal type 2 iodothyronine deiodinase activity (2007), J. Clin. Endocrinol. Metab., 92, 1451-1457.
[Aerts 2009] Aerts, G.; Arrojo E Drigo, R.; Van Herck, S.L.; Sammels, E.; Mirebeau-Prunier, D.; Gereben, B.; Zeoeld, A.; Harney, J.W.; Huang, S.A.; Mulcahey, M.A.; Van der Geyten, S.; Van den Bergh, G.; Arckens, L.; Darras, V.M.; Zavacki, A.M. Knockdown of the type 3 iodothyronine deiodinase (D3) interacting protein peroxiredoxin 3 decreases D3-mediated deiodination in intact cells (2009), Endocrinology, 150, 5171-5180.
[Celi 2008] Celi, F.S.; Coppotelli, G.; Chidakel, A.; Kelly, M.; Brillante, B.A.; Shawker, T.; Cherman, N.; Feuillan, P.P.; Collins, M.T. The role of type 1 and type 2 5-deiodinase in the pathophysiology of the 3,5,3-triiodothyronine toxicosis of McCune-Albright syndrome (2008), J. Clin. Endocrinol. Metab., 93, 2383-2389.
[Zavacki 2009] Zavacki, A.M.; Arrojo E Drigo, R.; Freitas, B.C.; Chung, M.; Harney, J.W.; Egri, P.; Wittmann, G.; Fekete, C.; Gereben, B.; Bianco, A.C. The E3 ubiquitin ligase TEB4 mediates degradation of type 2 iodothyronine deiodinase (2009), Mol. Cell. Biol., 29, 5339-5347.
[Meyer 2008] Meyer, E.L.; Goemann, I.M.; Dora, J.M.; Wagner, M.S.; Maia, A.L. Type 2 iodothyronine deiodinase is highly expressed in medullary thyroid carcinoma (2008), Mol. Cell. Endocrinol., 289, 16-22.
[Piekielko-Witkowska 2009] Piekielko-Witkowska, A.; Master, A.; Wojcicka, A.; Boguslawska, J.; Brozda, I.; Tanski, Z.; Nauman, A. Disturbed expression of type 1 iodothyronine deiodinase splice variants in human renal cancer (2009), Thyroid, 19, 1105-1113.
[Goto 2010] Goto, K.; Sonoda, D.; Shimada, K.; Sase, S.; Kawashima, T. Modeling of the 5'-deiodination of thyroxine by iodothyronine deiodinase: Chemical corroboration of a selenenyl iodide intermediate (2010), Angew. Chem., 49, 545-547.
[Manna 2010] Manna, D.; Mugesh, G. A chemical model for the inner-ring deiodination of thyroxine by iodothyronine deiodinase (2010), Angew. Chem., 49, 9246-9249.
[Kornasiewicz 2010] Kornasiewicz, O.; Debski, M.; Stepnowska, M.; Sza?as, A.; Bar-Andziak, E.; Krawczyk, M. The enzymatic activity of type 1 iodothyronine deiodinase (D1) is low in liver hemangioma: a preliminary study (2010), Arch. Immunol. Ther. Exp., 58, 77-80.
[Goemann 2010] Goemann, I.; Gereben, B.; Harney, J.; Zhu, B.; Maia, A.; Larsen, P. Substitution of serine for proline in the active center of type 2 iodothyronine deiodinase substantially alters its in vitro biochemical properties with dithiothreitol but not its function in intact cells (2010), Endocrinology, 151, 821-829.
[Ito 2011] Ito, M.; Toyoda, N.; Nomura, E.; Takamura, Y.; Amino, N.; Iwasaka, T.; Takamatsu, J.; Miyauchi, A.; Nishikawa, M. Type 1 and type 2 iodothyronine deiodinases in the thyroid gland of patients with 3,5,3'-triiodothyronine-predominant Graves' disease (2011), Eur. J. Endocrinol., 164, 95-100.
[Piehl 2008] Piehl, S.; Heberer, T.; Balizs, G.; Scanlan, T.S.; Kohrle, J. Development of a validated liquid chromatography/tandem mass spectrometry method for the distinction of thyronine and thyronamine constitutional isomers and for the identification of new deiodinase substrates (2008), Rapid Commun. Mass Spectrom., 22, 3286-3296.
[Kornasiewicz 2014] Kornasiewicz, O.; Debski, M.; Grat, M.; Lenartowicz, B.; Stepnowska, M.; Szalas, A.; Bar-Andziak, E.; Krawczyk, M. Enzymatic activity of type 1 iodothyronine deiodinase in selected liver tumors (2014), Arch. Med. Sci., 10, 801-805.
[Aoki 2015] Aoki, T.; Tsunekawa, K.; Araki, O.; Ogiwara, T.; Nara, M.; Sumino, H.; Kimura, T.; Murakami, M. Type 2 iodothyronine deiodinase activity is required for rapid stimulation of PI3K by thyroxine in human umbilical vein endothelial cells (2015), Endocrinology, 156, 4312-4324.
[Yamauchi 2018] Yamauchi, I.; Sakane, Y.; Yamashita, T.; Hirota, K.; Ueda, Y.; Kanai, Y.; Yamashita, Y.; Kondo, E.; Fujii, T.; Taura, D.; Sone, M.; Yasoda, A.; Inagaki, N. Effects of growth hormone on thyroid function are mediated by type 2 iodothyronine deiodinase in humans (2018), Endocrine, 59, 353-363 .
[Poplawski 2017a] Poplawski, P.; Rybicka, B.; Boguslawska, J.; Rodzik, K.; Visser, T.J.; Nauman, A.; Piekielko-Witkowska, A. Induction of type 1 iodothyronine deiodinase expression inhibits proliferation and migration of renal cancer cells (2017), Mol. Cell. Endocrinol., 442, 58-67 .
[Sakane 2017] Sakane, Y.; Kanamoto, N.; Yamauchi, I.; Tagami, T.; Morita, Y.; Miura, M.; Sone, M.; Yasoda, A.; Kimura, T.; Nakao, K.; Inagaki, N. Regulation of type 1 iodothyronine deiodinase by LXRalpha (2017), PLoS ONE, 12, e0179213 .
[Poplawski 2017b] Poplawski, P.; Wisniewski, J.; Rijntjes, E.; Richards, K.; Rybicka, B.; Kohrle, J.; Piekielko-Witkowska, A. Restoration of type 1 iodothyronine deiodinase expression in renal cancer cells downregulates oncoproteins and affects key metabolic pathways as well as anti-oxidative system (2017), PLoS ONE, 12, e0190179 .